Organism: Enterococcus faecalis (strain ATCC 700802 / V583)

Sub-pathway: GMP from XMP (L-Gln route)
Step 1 of 1: GMP synthase [glutamine-hydrolyzing], gene guaA (EF_0167), UniProt Q839J8, EC 6.3.5.2
  XMP + L-glutamine + ATP + H2O = GMP + L-glutamate + AMP + diphosphate + 2 H(+) [RHEA:11680]
  Evidence for the pathway: by sequence model

Pathway: GMP biosynthesis (purine metabolism) in Enterococcus faecalis (strain ATCC 700802 / V583).
